DDB2: innate immunity interactions
Curated in InnateDB. Organism: Homo sapiens.

DDB2 interacts with CUL4A (physical association). affinity chromatography technology, PMID 17041588; affinity chromatography technology, PMID 15811626; affinity chromatography technology, PMID 16964240; affinity chromatography technology, PMID 16473935; affinity chromatography technology, PMID 11564859; affinity chromatography technology, PMID 18593899; affinity chromatography technology, PMID 22118460; affinity chromatography technology, PMID 20368362; affinity chromatography technology, PMID 12732143; affinity chromatography technology, PMID 16260596; affinity chromatography technology, PMID 21145461; affinity chromatography technology, PMID 17079684; affinity chromatography technology, PMID 17626091; affinity chromatography technology, PMID 19295130; affinity chromatography technology, PMID 17609381; affinity chromatography technology, PMID 10585395; anti tag coimmunoprecipitation, epithelial cell, embryonic kidney cell line, PMID 21145461
ISG15 interacts with DDB2 (physical association). affinity chromatography technology, PMID 16009940; unspecified method, epithelial cell, cervical cancer cell line, PMID 16009940